Organism: Syntrophus aciditrophicus (strain SB)

Member: Pyridoxal 5'-phosphate synthase subunit PdxS, gene pdxS (SYNAS_29970), UniProt Q2LXR2, EC 4.3.3.6
  aldehydo-D-ribose 5-phosphate + D-glyceraldehyde 3-phosphate + L-glutamine = pyridoxal 5'-phosphate + L-glutamate + phosphate + 3 H2O + H(+) [RHEA:31507]
  Function: Catalyzes the formation of pyridoxal 5'-phosphate from ribose 5-phosphate (RBP), glyceraldehyde 3-phosphate (G3P) and ammonia. The ammonia is provided by the PdxT subunit. Can also use ribulose 5-phosphate and dihydroxyacetone phosphate as substrates, resulting from enzyme-catalyzed isomerization of RBP and G3P, respectively.
  Evidence for the pathway: by sequence model
Member: Pyridoxal 5'-phosphate synthase subunit PdxT, gene pdxT (SYNAS_29960), UniProt Q2LXR3, EC 4.3.3.6, 3.5.1.2
  aldehydo-D-ribose 5-phosphate + D-glyceraldehyde 3-phosphate + L-glutamine = pyridoxal 5'-phosphate + L-glutamate + phosphate + 3 H2O + H(+) [RHEA:31507]
  L-glutamine + H2O = L-glutamate + NH4(+) [RHEA:15889]
  Function: Catalyzes the hydrolysis of glutamine to glutamate and ammonia as part of the biosynthesis of pyridoxal 5'-phosphate. The resulting ammonia molecule is channeled to the active site of PdxS.
  Evidence for the pathway: by sequence model

Pathway: pyridoxal 5'-phosphate biosynthesis (cofactor biosynthesis) in Syntrophus aciditrophicus (strain SB).
